MNXR182620: Digalactosyldiacylglycerol synthase

Reaction: UDP (MNXM1102128) + 1-16:0-2-18:3-digalactosyldiacylglycerol (MNXM13869) = UDP-alpha-D-galactose (MNXM1104754) + 1-(9Z,12Z,15Z)-octadecatrienoyl-2-(7Z,10Z,13Z)-hexadecatrienoyl-3-O-(beta-D-galactosyl)-sn-glycerol (MNXM62079)
Not balanced or not checked.
Compounds:
- UDP (MNXM1102128; chebi:58223), C9H11N2O12P2, charge -3, SMILES O=C1C=CN([C@@H]2O[C@H](COP(=O)([O-])OP(=O)([O-])[O-])[C@@H](O)[C@H]2O)C(=O)N1
- 1-16:0-2-18:3-digalactosyldiacylglycerol (MNXM13869; metacycM:CPD-8164), C49H86O15, charge 0, SMILES CC/C=C\C/C=C\C/C=C\CCCCCCCC(=O)O[C@H](COC(=O)CCCCCCCCCCCCCCC)CO[C@@H]1O[C@H](CO[C@@H]2O[C@H](CO)[C@H](O)[C@H](O)[C@H]2O)[C@H](O)[C@H](O)[C@H]1O
- UDP-alpha-D-galactose (MNXM1104754; chebi:66914), C15H22N2O17P2, charge -2, SMILES O=C1C=CN([C@@H]2O[C@H](COP(=O)([O-])OP(=O)([O-])O[C@H]3O[C@H](CO)[C@H](O)[C@H](O)[C@H]3O)[C@@H](O)[C@H]2O)C(=O)N1
- 1-(9Z,12Z,15Z)-octadecatrienoyl-2-(7Z,10Z,13Z)-hexadecatrienoyl-3-O-(beta-D-galactosyl)-sn-glycerol (MNXM62079; chebi:90552), C43H70O10, charge 0, SMILES CC/C=C\C/C=C\C/C=C\CCCCCCCC(=O)OC[C@H](CO[C@@H]1O[C@H](CO)[C@H](O)[C@H](O)[C@H]1O)OC(=O)CCCCC/C=C\C/C=C\C/C=C\CC
EC numbers: 2.4.1.241 (digalactosyldiacylglycerol synthase)

The same reaction in each source database:
- ModelSEED rxn38930 (Digalactosyldiacylglycerol synthase; RXN-1225.c.chlamyexp.CPD-2190_CPD-8164): UDP-galactose + 6 H+ + 1-(9Z,12Z,15Z-octadecatrienoyl)-2-(7Z,10Z,13Z-hexadecatrienoyl)-3-O-beta-D-galactosyl-sn-glycerol = UDP + 1-16:0-2-18:3-digalactosyldiacylglycerol
